A lipid-related gene of Macaca mulatta (LIPID MAPS Proteome Database).

KEGG pathways: Inositol phosphate metabolism; Inositol phosphate metabolism, Ins(1,3,4,5)P4 => Ins(1,3,4)P3 => myo-inositol; Metabolic pathways; Phosphatidylinositol signaling system
GO function: inositol monophosphate 1-phosphatase activity (IEA)
GO process: inositol phosphate dephosphorylation (IEA); phosphatidylinositol phosphorylation (IEA)
GO component: cytoplasm (IEA)
Domains: Inositol monophosphatase, Lithium-sensitive; Inositol monophosphatase, conserved site; Inositol monophosphatase, metal-binding site; Inositol_monophosphatase

This is IMPA2, inositol(myo)-1(or 4)-monophosphatase 2 (Macaca mulatta).